Leloir pathway

Organism: Mus musculus
Source: MouseCyc (gene list; steps from MetaCyc)

Genes (4): Galk1, Galk2, Galt, Gale

Identifier: PWY3DJ-193
